Reaction: diphosphate (MNXM11) + nerol (MNXM740317) = neryl diphosphate (MNXM1580) + H2O (WATER)
Mass and charge balanced.
Compounds:
- diphosphate (MNXM11; chebi:33019), HO7P2, charge -3, SMILES [H]OP(=O)([O-])OP(=O)([O-])[O-]
- nerol (MNXM740317; chebi:29452), C10H18O, charge 0, SMILES CC(C)=CCC/C(C)=C\CO
- neryl diphosphate (MNXM1580; chebi:57665), C10H17O7P2, charge -3, SMILES CC(C)=CCC/C(C)=C\COP(=O)([O-])OP(=O)([O-])[O-]
- H2O (WATER; mnx:WATER), H2O, charge 0, SMILES [H]O[H]

The same reaction in each source database:
- KEGG: Neryl diphosphate + H2O <=> Nerol + Diphosphate
- MetaCyc: neryl diphosphate + H2O => nerol + diphosphate
- Rhea: neryl diphosphate + H2O = nerol + diphosphate

Names: neryl-diphosphate diphosphohydrolase; neryl diphosphate diphosphatase
EC numbers: 3.1.7.13 (neryl diphosphate diphosphatase)
Source identifiers: KEGG R12672, MetaCyc RXN-21729, Rhea 65828
MetaNetX MNXR194506
